MSMB: pathway-derived functional interactions
Reactome functional interaction network. Organism: Homo sapiens.

MSMB is acted on by [expression control] CREB1.